Type: synthetic organic

Targets:
α1A-adrenoceptor [ADRA1A] (antagonist; pKi 8.9; human; PMID 10369480)
α1B-adrenoceptor [ADRA1B] (antagonist; pKi 7.1; human; PMID 10369480)
α1D-adrenoceptor [ADRA1D] (antagonist; pKi 7.2; human; PMID 10369480)

Ligand: Ro-70-0004